Organism: Homo sapiens

Receptors in cell-cell communication lists:
1. PLXNA1 (Plexin-A1): listed by CellChatDB (via LIANA), CellChatDB v2, Cellinker (via LIANA), LIANA consensus, NicheNet v2; SEMA5 signalling; cell-cell contact; PMID 27533782
2. PLXNA3 (Plexin-A3): listed by CellChatDB (via LIANA), CellChatDB v2, Cellinker (via LIANA), LIANA consensus, NicheNet v2; SEMA5 signalling; cell-cell contact; PMID 27533782

Ligand: SEMA5B
Protein name: Semaphorin-5B